Prdx5: innate immunity interactions
Curated in InnateDB. Organism: Mus musculus.

Prdx5 interacts with Sufu (physical association). two hybrid, PMID 14611647